Regulon: TPP regulon
Species: Sinorhizobium meliloti 1021
Database: RegPrecise 3
Biological process: Thiamine biosynthesis
Effector: Thiamine pyrophosphate
Regulator family: RF00059
Regulog: TPP - Rhizobiales
Regulator type: RNA regulatory element
Size: 8 genes in 3 operons
Method: comparative genomics reconstruction; positions are relative to the first gene's start codon

Regulated operons:
Operon thiB-thiP-thiQ
  Element: CTGCTCTAACGGGGT... at -161 (score 65.1)
  thiB (SMc03869): Thiamin ABC transporter, substrate-binding component
  thiP (SMc03870): Thiamin ABC transporter, transmembrane component
  thiQ (SMc03871): Thiamin ABC transporter, ATPase component
Operon thiC-thiO-thiG-thiE
  Element: CCATTCACCAGGGGG... at -209 (score 67.9)
  thiC (SMb20615): Thiamin biosynthesis protein ThiC
  thiO (SMb20616): Glycine oxidase ThiO (EC 1.4.3.19)
  thiG (SMb20617): Thiazole biosynthesis protein ThiG
  thiE (SMb20618): Thiamin-phosphate pyrophosphorylase (EC 2.5.1.3)
Operon thiD
  Element: AGCGCATTCCGAGGG... at -232 (score 75)
  thiD (SMb20962): Phosphomethylpyrimidine kinase (EC 2.7.4.7)
